# Sarcosine dehydrogenase, mitochondrial (SARDH, UniProt Q9UL12)

Organism: Homo sapiens
Cofactors: FAD
EC: 1.5.8.3

## Reactions catalysed
Sarcosine + Water => Formaldehyde + Glycine
Sarcosine + Tetrahydrofolate => 5-Methyltetrahydrofolic acid + Glycine